Trichloroethylene (part 2 of 3)
Rattus norvegicus, Comparative Toxicogenomics Database, MeSH D014241

- Ttc39b, Ttc9b, Ttll3, Ttll6, Ttll7, Ttyh2, Tuba8, Tubb3, Tubg2, Tulp1, Tvp23b, Twist2, Txk, Txndc16, Txnrd2, Tymp, Uap1, Uap1l1, Uba52, Ubac1, Ubald2, Ubap1l, Ubb, Ube2e2, Ube2ql1, Ubtd1, Ubxn11, Uchl3, Uckl1, Ucp3, Ugt1a1, Ugt1a2, Ugt1a3, Ugt1a5, UGT1A6, Ugt1a7c, Ugt1a8, Ugt1a9, Unc13a, Unc13d, Unc93b1, Upk1a, Upk2, Upk3bl1, Upp1, Urad, Urah, Use1, Usp11, Usp18, Usp2, Usp20, Usp25, Usp36, Uvssa, Vav1, Vax1, Vegfa, Veph1, Vgf, Vgll2, Vgll4, Vldlr, Vmo1, Vnn3, Vom1r88, Vom2r44, Vom2r76, Vps11, Vps37d, Vsig8, Vsir, Vtcn1, Vwa5al1, Vwf, Vxn, Was, Wasfl, Washc3, Wdcp, Wdr31, Wdr86, Wdr91, Wdr93, Wfdc11, Wipf3, Ccn4, Ccn5, Ccn6, Wiz, Wnt3, Wnt5a, Wnt5b, Wnt8a, Xbp1, Xkr7, Xkr8, Xpa, Xpnpep3, Xpot, Xrra1, Xylb, Yars1, Ybx2, Yif1b, Yipf2, Yipf7, Yod1, Zap70, Zar1, Zbed3, Zbtb16, Zbtb18, Zbtb25, Zbtb34, Zbtb8b, Zc2hc1c, Zc3h10, Zc3h12a, Zc3h6, Zc3h8, Zdhhc1, Zdhhc11, Zdhhc14, Zfand2a, Zfp280b, Zfp3, Zfp352, Zfp358, Zfp36l2, Zfp385b, Zfp394, Zfp414, Zfp420, Zfp438, Zfp473, Zfp511, Zfp523, Zfp605l1, Zfp618, Zfp628, Zfp64, Zfp641, Zfp647, Zfp688, Zfp691, Zfp764, Zfp780b-ps1, Zfp786, Zfp804a (PMID 33387578)
- Zfp879, Zfp93, Zfyve19, Zfyve28, Zhx2, Zmat1, Zmynd12, Zmynd15, Znf354b, Znf454, Znf750, Znf846, Znrf1, Znrf4, Zpbp, Zpld1, Zrsr2-ps1, Zscan18, Zswim8, Zxdc (PMID 33387578)
- Acaa1b, Adh4, Akr7a3, Alcam, Aldh1a1, Aldh1a7, Atp5if1, Canx, Ccnd1, Cd36, Cebpb, Chn2, Cpt1a, Cyp2b15, Cyp3a23-3a1, Cyp4a1, Dcn, Ech1, Eci1, Eif5, Fdx1, Gclm, Gda, Gnb1, Gnptg, Gsta5, Hao2, Hsd17b4, Hspb1, Hsph1, Ide, Ireb2, Mapk9, Me1, Mir16-2, Mtarc2, Mtdh, Mtpn, Mug1, Nfib, Nfix, Oxr1, Pdcl, Pde3b, Pex11a, Pgam1, Plaa, Ppm1a, Ppp1cb, Ppp3ca, Psma1, Psma2, Psmd1, Psme4, Pten, Ptp4a1, Rab10, Rala, Rheb, Rps6kb1, Rraga, Scd, Serbp1, Serinc1, Slc16a7, Sparc, St13, Timm10b, Tpp2, Ttpa, Txnl1, Txnrd1, Ube2d3 (PMID 19448997)
- Atp5f1a, C1qbp, Eef1d, Hnrnph1, Hsc70-ps1, Hspa8, Mdk, Psmb5, Rpl3, Rps18, Rps24, Rps8, Srf, Tpi1, Ugt2a1 (PMID 14565619)
- Cblb, Cd38, Cd4, Cd8a, Ciita, Cxcr2, Fcgr1a, RT1-DMb, Il2rg, Il9, RT1-Ba, RT1-Db1, Sell (PMID 20955722)
- ABCB1, Anxa7, Asns, Ccng1, Cdk1, Cidea, Enpp2, Nr1d2, Nupr1, Tnfrsf12a, Vnn1, Zwint (PMID 17905399)
- Cdkn1a, Hadhb (PMID 27618143)
- Gadd45a, Rab8a (PMID 17190186)
- Tet3 (PMID 30468822)
- Vim (PMID 10996665)

Trichloroethylene results in decreased expression of mRNA:
- A2m, A2ml1, A3galt2, Aacs, Aanat, Abca15, Abcc9, Abcd2, Abcd3, Abce1, Acaca, Ace3, Acin1, Ackr4, Aco1, Acot4, Acot5, Acox2, Acsbg1, Acsf2, Acss1, Acss3, Acta1, Actb, Actl10, Actl7a, Acvr1c, Acyp1, Acyp2, Adam1a, Adam2, Adamts10, Adamts9, Adcy8, Adgrb3, Adgrf2, Adgrf4, Adgrg5, Adgrv1, Adh1c, Adh6, Afap1l2, Aff3, Afg2b, Afp, Ager, Agmo, Agrn, Agtpbp1, Ahsp, Aif1l, Aifm1, Ajuba, Ak2, Ak4, Akap12, Akap5, Akap8, Aknad1, Akr1b7, Akt1, Alas2, Alb, Aldh7a1, Aldoart2, Alox12, Alox15, Alox5, Alpk2, Amer1, Ampd1, Anapc10, Anapc4, Angpt4, Angptl1, Angptl3, Ankar, Ankdd1b, Ankrd1, Ankrd12, Ankrd16, Ankrd17, Ankrd53, Anln, Anlnl1, Ano5, Wfdc17, Anp32e, Anxa1, Anxa10, Anxa3, Anxa4, Anxa6, Anxa9, Aox4, Ap4s1, Apcdd1l, Apex2, Api5, Aplnr, Apoa2, Apoa5, Apobec4, Apobr, Apoc4, Apod, Apoe, Apol11a, Aqp4, Arc, Arf2, Arf4, Arglu1, Arhgap19, Arhgap28, Arhgap29, Arhgap30, Arhgap40, Arhgef15, Arhgef37, Arhgef39, Arhgef4, Arid4b, Arl6ip1, Armc3, Arpc1a, Arpp19, Arr3, Asb14, Asb16, Asb18, Ascl4, Asip, Asmt, Aspm, Asprv1, Atad3a, Atat1, Atf7ip, Atf7ip2, Atoh7, Atp10b, Atp2b1, Atp4a, Atp5mc3, Atp5me, Atp5mf, Atp5pf, mt-Atp6, Atp8b4 (PMID 33387578)
- Atrip, Aurka, Avil, B3galt4, B3gat2, B4galt5, B4galt6, Baat, Bambi, Bank1, Batf2, Baz1b, Bbs10, Bcam, Bche, Bcl11a, Bclaf3, Bco1, Bcorl1, Bhlha15, Bhlhe22, Bhmt, Birc6, Bles03, Blk, Bmper, Bmpr1b, Bms1, Bmx, Bnipl, Bod1l1, Bora, Borcs7, Bpnt2, Brd2, Brd8, Brd9, Brwd3, Btla, Bub1, Bub1b, Bzw1, Bzw2, C10h16orf90, C13h1orf105, C13h1orf115, C13h1orf53, C17h5orf24, C19h16orf86, C1galt1c1, C1h11orf42, C1h19orf81, C1ql1, C1qtnf4, C20h21orf58, C20h22orf15, C4bpb, C5ar2, C5h8orf34, C7h12orf42, C8h11orf71, C8h15orf61, Cabyr, Cacna1e, Cacna1f, Cacna2d1, Cacna2d2, Cacna2d4, Cacnb2, Cacng4, Cacybp, Calb2, Cald1, Calhm1, Calm2, Calm3, Calml3, Camk1d, Camk1g, Cand1, Cap1, Capn1, Capza1, Ca7, Card10, Catsper4, Cavin1, Cblif, Cbx1, Cbx3, Ccar1, Ccdc106, Ccdc110, Ccdc125, Ccdc152, Drc12, Ccdc163, Ccdc169, Ccdc175, Ccdc33, Ccdc39, Ccdc73, Ccdc74a, Ccdc8, Ccdc88a, Ccdc89, Ccdc9b, Cck, Ccl24, Ccl27, Ccl9, Ccn2, Ccn3, Ccna2, Ccnb3, Ccnd3, Ccnf, Ccnj, Ccr9, Cct6a, Cd101, Cd177l2, Cd19, Cd200, Cd207, Cd24, Cd247, Cd300e, Cd300lb, Cd3e, Cd40, Cd5, Cd9, Cd99l2, Cd99l4, Cdc14b, Cdc20, Cdc23, Cdc25a, Cdc42, Cdc42ep2, Cdc42ep4, Cdca2, Cdca7, Cdca8, Cdcp1, Cdh6, Cdk1, Ldha, Cdk11b, Cdk12 (PMID 33387578)
- Cdk2, Cdk7, Cdkl5, Cdkn2b, Cdkn2c, Cdkn3, Cdon, Cdx2, Ceacam1, Ceacam9, Celf1, Celf4, Celf5, Cend1, Cenpa, Cenpc, Cenpe, Cenpf, Cenpl, Cenpw, Cep55, Cer1, Cers4, Cert1, Ces2a, Ces2e, Ces2j, Ces5a, Cfap276, Cfap53, Cfap57, Cfap68, Cfl1, Cfp, Cgn, Chac2, Chad, Chadl, Chd4, Chd6, Chm, Chrna1, Chrna2, Chrna7, Chst4, Cidec, Cilp, Cilp2, Cimap1b, Cip2a, Cish, Ckap2l, Ckap4, Ckap5, Ckm, Cks2, Clasp1, Clca4, Clcn1, Clcn2, Cldn10, Cldn15, Cldn18, Cldn19, Cldn20, Cldn22, Cldn34e, Cldn9, Clec3b, Clec4a1, Clec5a, Cmah, Cmbl, Cmpk1, Cmtm6, Cnbd2, Cnn2, Cnot1, Cnr1, Cnr2, Cntf, Cntrl, Col13a1, Col23a1, Col25a1, Col26a1, Col3a1, Col5a1, Col6a6, Col9a1, Col9a3, Colec11, Colgalt2, Cops9, Coro1a, Coro1c, Cotl1, mt-Co2, Cox20, mt-Co3, Cox6b2, Cox6c, Cox7c, Cox8a, Cpa6, Cpm, Cpn1, Cpn2, Cpne1, Cpne3, Cpne4, Cpsf2, Cpsf6, Cpvl, Cpxm2, Crabp2, Creb1, Creb3l4, Crebzf, Crh, Crhbp, Crip1, Crip3, Crp, Crtac1, Crybb1, Crygs, Csf2, Csf3r, Cspg4b, Cst7, Cstf2, Cstf2t, Cthrc1, Ctla2a, Ctnna2, Ctnna3, Ctnnd1, Ctrc, Ctss, Cul4b, Cxcl12, Cxcl13, Cxcl14, Cxcr2, Cxcr6, Cxxc4, Cyb5d1, Cyb5r2, Cybb (PMID 33387578)
- Cycs, Cyp11b1, Cyp11b2, Cyp11b3, Cyp17a1, Cyp1a1, Cyp26b1, Cyp2c24, Cyp2c6, Cyp2c7, Cyp2d4, Cyp2e1, Cyp2f4, Cyp2j4, Cyp4a8, Cyp4b1, Cyp4f6, Cyp7a1, Cysltr1, Da2-19, Dab2, Dach1, Dach2, Dact2, Dbf4, Dbi, Dcaf12l2, Dcst1, Ddah1, Ddb1, Ddhd2, Ddx17, Ddx39a, Ddx42, Ddx46, Ddx5, Ddx51, Dear, Defb21, Defb29, Defb36, Dek, Dennd4c, Depdc1, Dgcr8, Dgki, Dhcr24, Dhodh, Dhrs1, Dhrs4, Dhx15, Dhx29, Dhx36, Dhx9, Diaph1, Dicer1, Dis3, Dkk4, Dlec1, Dlgap3, Dlgap5, Dll3, Dlx1, Dlx5, Dmac1, Dmc1, Dmkn, Dmpk, Dmrta1, Dnah11, Dnah6, Dnajb13, Dnajb7, Dnajb8, Dnajc17, Dnajc30, Dnajc9, Dnali1, Dnase1, Dnase1l2, Dnd1, Doc2g, Dock11, Dock3, Dok7, Dolk, Doxl2, Dpep3, Dpm3, Dppa3, Dpysl2, Dpysl3, Dr1, Dse, Dsel, Dsg1, Dsp, Dst, Dstn, Dstnl1, Dusp18, Dut, Dux4, Dync2h1, Dynll1, Dynll2, Dynlt2, E2f2, Mst1, E2f5, Ebi3, Ebpl, Ece2, Echdc1, Ecm2, Ect2, Edn3, Eeig2, Drc8, Efhc2, Efhd2, Egfl8, Egflam, Ehd1, Ehd2, Ehf, Eid1, Eif1ax, Eif2s1, Eif4a1, Eif4a2, Eif4e2, Eif4g1, Eif5b, Elavl1, Elavl2, Elfn1, Ell3, Eloc, Eml4, Eml5, Emp1, En2, Eno1-ps20, Eno4, Enpp2, Enpp6, Enpp7, Ensa, Eny2, Epb41l2 (PMID 33387578)
- Epcip, Epha1, Epha7, Ephx4, Epm2aip1, Epsti1, Epx, Epyc, Ercc5, Ercc6l, Erh, Eri2, Ermn, Ervfrd-1, Esco2, Esf1, Esm1, Esr2, Etfbkmt, Etfrf1, Ets1, Evi2a, Evi2b, Evx2, Ewsr1, Exosc9, Ezh2, F11, F12, F2, F2rl2, Fabp3, Fahd1, Fam111a, Fam114a1l1, Tcaf2, Fam117b, Fam120a, Timcc, Fam13b, Fam161b, Fam162a, Fam181b, Tasor2, Mims2, Sack1d, Sack1e, Fancb, Fank1, Far1, Fbp2, Fbxo11, Fbxo24, Fbxo39, Fbxo5, Fcgr1a, Fer1l4, Fer1l5, Fer1l6, Fes, Fgf10, Fgf22, Fgfbp3, Fgfr4, Fgl2, Fh, Fhl1, Fhod3, Fibin, Filip1l, Fkbp1b, Flvcr2, Fmo9, Fn3k, Fnbp4, Fndc3c1, Fndc7, Fndc9, Focad, Foxa3, Foxh1, Foxn1, Fpr1, Frem1, Frg1-ps1, Frmd4b, Fscn3, Fsd2, Fubp1, Fus, Fxyd6, Fxyd7, Fzd6, G2e3, Gabbr1, Galnt1, Galnt9, Galp, Gap43, Garin2, Gas2l3, Gata2, Gbp3, Gca, Gcc2, Gchfr, Gcm2, Gdap1, Gdf3, Gdi2, Gdpd3, Gfra2, Ggact, Ggps1, Ghrh, Gimap9, Gipc3, Gje1, Gli1, Glis2, Glmn, Glra4, Glrx, Glt1d1, Gml, Gnai3, Gnao1, Gnas, Gnat1, Gnb1, Gng10, Gng11, Gng13, Golph3, Golt1a, Gp5, Gp9, Gpat2, Gpc2, Gpha2, Gpr137c, Gpr151, Gpr157, Gpr160, Gpr171, Gpr176, Gpr179, Gpr183, Gpr20, Gpr21 (PMID 33387578)
- Gpr22, Gpr37, Gpr37l1, Gpr50, Gpr68, Gpr82, Gpt, Gramd4, Grb10, Grin3b, Grk4, Grm6, Gsdma, Gspt1, Gspt2, Gsta5, Gstt3, Gtf2h5, Guca1a, Gucy1a1, Gucy2e, Gulo, Gxylt1, Gzmm, H1f10, H1f4, H2ax, H2bc1, H2bc21, H2BC26, H2bc4, H3c10, H3c13, H3f3a, H3f3c, H4f3, Habp4, Hacd1, Hapln1, Hba-a2, Hba-a3, Hbe1, Hcls1, Hcrtr1, Hdac1, Hdac1l, Hecw2, Helb, Hells, Hes5, Hexim1, Heyl, Hgf, Hip1, Hira, Hist1h2ah, Hist1h2ao, Hist1h4a, Hist2h4a, Hist3h2ba, Hjv, Hmgb2, Hmgb2l1, Hmgb2-ps6, Hmgb3, Hmgcs2, Hmgn5, Hmgn5b, Hnf1a, Hnrnpa1, Hnrnpa2b1, Hnrnpab, Hnrnpd, Hnrnpdl, Hnrnpf, Hnrnph1, Hnrnph2, Hnrnph3, Hnrnpk, Hnrnpl, Hnrnpll, Hnrnpm, Hnrnpr, Hnrnpu, Hnrnpul2, Hoatz, Hoga1, Hormad2, Hoxb5, Hoxc8, Hoxc9, Hoxd4, Hoxd8, Hp, Hpf1, Hprt1, Plaat1, Hrc, Hs6st1, Hsbp1, Hsd3b5, Hspa4, Hspb9, Hspd1, Htatsf1, Htr1b, Htr1d, Htr2b, Htr4, Htr5b, Hydin, Ibsp, Id2, Idi2, Ifit1bl, Ifitm5, Ifna1, Ifne, Ift70b, Igf1, Igf2, Igf2bp3, Igf2r, Igsf10, Igsf3, Igsf6, Iho1, Ikzf1, Ikzf3, Il10ra, Il12rb2, Il17c, Il17rb, Il1a, Il21r, Il22ra1, Il22ra2, Il33, Il34, Imp3, Impg2, Incenp, Inka2, Insc, Drc9, Iqck, Iqgap2, Iqsec3, Ireb2, Itgb1 (PMID 33387578)
- Itgb1bp2, Itgb2, Itgb3bp, Itgbl1, Itsn1, Izumo1, Izumo4, Jakmip3, Jmjd4, Jmjd8, Jpt1, Jsrp1, Kank4, Katnal2, Kbtbd6, Kcne3, Kcng4, Kcnh4, Kcnip2, Kcnj10, Kcnj12, Kcnj13, Kcnj14, Kcnj9, Kcnk18, Kcnk3, Kcnk4, Kcnrg, Kcnu1, Kcnv1, Kcnv2, Kctd14, Khdrbs1, Khdrbs2, Kiaa0319, Kiaa2012, Kif14, Kif18a, Kif20a, Kif20b, Kif22, Kif23, Kif28, Kif2b, Kif2c, Kif4a, Kif5a, Kifc1, Kir3dl1, Klf5, Klf8, Klhdc9, Klhl13, Klhl30, Klhl38, Klhl4, Klhl41, Klhl6, Klhl9, Klk10, Klk12, Klk14, Klk7, Kmt2e, Knl1, Kpna2, Kpna7, Kpnb1, Krt13, Krt14, Krt15, Krt16, Krt19, Krt25, Krt28, Krt32, Krt35, Krt36, Krt42, Krt8, Krt83, Krt9, Krtap17-1, L1td1, L3mbtl3, Lama1, Lancl3, Larp1bl, Larp6, Larp7, Las1l, Lasp1, Lax1, Lbh, Lbp, Ldoc1, Lef1, Leng8, Leo1, Lep, Lfng, Lgals7, Lgi4, Lgr5, Lhb, Lhx4, Liat1, Lifr, Lig3, Lilra5, Limch1, Lime1, Linc00176, Lingo1, Lipe, Lix1l, Llph, Lmcd1, Lmln, Lmna, Lmnb1, Lmnb2, Lmod3, Lnx1, Lonrf3, Lox, Lpal2, Lpar3, Lpar6, Lpcat1, Lpgat1, Lrch2, Lrg1, Lrit1, Lrr1, Lrrc14b, Lrrc17, Lrrc25, Lrrc29, Lrrc32, Lrrc34, Lrrc39, Lrrc43, Lrrc47, Lrrc4b, Lrrc55, Lrrc61, Lrrc66, Lrrn2, Lrrn4cl (PMID 33387578)
- Lrrtm1, Lrrtm3, Lrtm2, Tomt, Lsamp, Lsm6, Lsp1, Ltc4s, Luc7l2, Luc7l3, Ly6c, Ly6g6c, Lyar, Lypd6, Lypd6b, Lyrm2, Lyve1, Mab21l1, Macf1, Madcam1, Magea13, Mageb16, Mageb4, Magec2, Magec2l1, Maged2, Magee1, Mageh1, Magoh, Mamdc4, Map3k14, Map3k21, Mapk11, Mapre1, Mapt, Marcks, Marveld1, Masp2, Mast4, Mat2a, Matn4, Matr3, Mbl2, Mboat1, Mc3r, Mcm4, Mcm6, Mcm9, Mcoln3, Mctp1, Mcts1, Mdga2, Me2, Me3, Megf11, Meig1, Meis1, Metap2, Mettl18, Mettl21c, Mfap2, Mfap4, Mfsd12, Mgat2, Mgat4d, Mgll, Milr1, Micos10, Mis12, Mis18a, Mis18bp1, Mki67, Mkrn3, Mlc1, Mmd, Mme, Mmp20, Mmp21, Mospd1, Mov10, Mov10l1, Mpdz, Mphosph6, Mpig6b, Mpl, Mpnd, Mpp4, Mrap2, Mrgprb3l, Mrgprgl1, Mrgprx1, Mrpl32, Mrpl34, Mrpl36, Mrpl41, Mrpl41l1, Mrpl49, Mrps21, Ms4a10, Ms4a15, Ms4a18, Ms4a6bl1, Ms4a8, Msh6, Mslnl, Msmb, Msn, Msr1, Mss51, Msx3, Mterf2, Mtmr7, Mtpn, Mtrex, Muc15, Mup4, Mvp, Mx1, Mybph, Mycbp, Mycl, Myef2, Myh1, Myh2, Myh4, Myh6, Myh9, Myl12b, Myl4, Myl7, Mylip, Myl11, Myo19, Myo1a, Myo1c, Myocd, Myod1, Naa15, Naalad2, Naaladl1, Nanog, Nanos3, Nap1l3, Nap1l4, Napsa, Nasp, Nat8f1, Nat8f5, Ncapg, Ncbp1 (PMID 33387578)
- Ncbp2, Ncdn, Nucleolin, Ncmap, Ncoa5, mt-Nd2, mt-Nd3, mt-Nd4, mt-Nd4l, mt-Nd5, mt-Nd6, Ndc80, Ndufa2, Ndufb3, Ndufs5, Necab2, Nedd9, Neil2, Net1, Neurl1b, Neurog2, Nfe2l3, Ngp, Nherf4, Nhlrc4, Nhp2, Nid1, Nid2, Nin, Ninl, Nkd1, Nkx2-3, Nlgn3, Nln, Nlrc3, Nlrc4, Nlrp4, Nlrp4a, Nme1, Nmt2, Nmur1, Nnt, Nom1, Nop10, Noxo1, Noxred1, Npas1, Nppc, Nr0b2, Nr1h4, Nrap, Nrde2, Nrep, Nrg4, Ns5atp4-ps3, Nsf, Nt5c1a, Ntf4, Ntrk2, Nucks1, Nup205, Nup88, Nusap1, Nutm1, Nxf2, Nxf7, Nxpe2, Nyap1, Nynrin, Nyx, Oas2, Oaz2, Obp3, Oca2, Ocln, Ogt, Olfml2b, Olig2, Olr1433, Omg, Optc, Or11m3, Or12d13, Or12d14b, Or12d14c, Or1j15b, Or2aa1, Or2c1, Or2g7, Or2y1g, Or52b2, Or5aq1b, Or5c1, Or7g23e, Or9e1b, Ormdl1, Osbpl3, Osgepl1, Ost4, Otoa, Otor, Otx2, Oxt, Oxtr, P2rx1, P2ry10, P2ry13, P2ry2, P2ry6, Pabir2, Pabpn1, Palm2akap2, Paqr8, Parp1, Parpbp, Pbdc1, Pcdh7, Pcdhb10, Pcdhb11, Pcdhb12, Pcdhb13, Pcdhb14, Pcdhb16l, Pcdhb19, Pcdhb2, Pcdhb20, Pcdhb21, Pcdhb22, Pcdhb3, Pcdhb5, Pcdhb7, Pcdhb8, Pcdhb9, Pcdhga4, Pcdhga8, Pcf11, Pcgf6l1, Pclaf, Pcm1, Pcsk5, Pctp, Pdcl2, Pde10a, Pde1b, Pde6a, Pde6g, Pde8b, Pde9a, Pdpn, Pdss1 (PMID 33387578)
- Pdzd9, Peg12, Penk, Perm1, Pet100, Pfkl, Pfn1, Pfn4, Pgam1, Pgk1l1, Pgm2, Phf8, Phf8l, Phldb2, Phpt1, Phtf1, Pi15, Pif1, Pigw, Pik3c2a, Pik3r3, Pimreg, Pin4, Pitx3, Piwil1, Piwil4, Pkhd1l1, Pklr, Pla2g2a, Pla2g2c, Pla2g5, Plagl1, Plau, Plcd1, Plce1, Plch2, Plec, Plek2, Plekhg6, Plekhs1, Plin5, Plk1, Plpp6, Pm20d1, Pmfbp1, Pnisr, Pnldc1, Pnma2, Pnn, Pnoc, Pnpt1, Podxl, Polr1g, Polr2b, Pomt2, Pou4f2, Pp2d1, Ppa1, Ppidl1, Ppig, Ppl, Ppp1r14b, Ppp1r14c, Ppp1r17, Ppp1r1c, Ppp1r42, Ppp6r3, Prc1, Prdm16, Prf1, Prg3, Prg4, Prkag2, Prkdc, Prl8a4, Prl8a5, Proca1, Prok1, Prorsd1, Prox2, Prpf3, Prpf38b, Prpf39, Prpf40a, Prpf4b, Prpf8, Prr11, Prr15, Prr22, Prr32, Prrg4, Prrt2, Prss12, Prss23, Prss27, Prxl2c, Psg19, Psma8, Psmb11, Psmd12, Pspc1, Pspn, Ptbp2, Ptgdr, Ptgdrl1, Ptger1, Ptgfr, Ptma, Ptprn2, Ptrh2, Ptrhd1, Pttg1, Ptx3, Pum3l1, Pxmp2, Pyurf, Qprt, Qser1, Rab18, Rab1b, Rab30, Rab32, Rab33a, Rab44, Rab8b, Rabl3, Rac1, Racgap1, Rad21, Raet1e, Raet1ll1, Ranbp2, Rap1gap2, Rassf2, Rax, Rbbp4, Rbbp7, Rbm12, Rbm14, Rbm20, Rbm25l1, Rbm26, Rbm27, Rbm3, Rbm4, Rbm6, Rbmx, Rbmxl1, Rbpjl2, Rdx (PMID 33387578)
- Rec114, Rec8, Relch, Ren, Rep15, Resf1, Rex2l3, Rflnb, Rfx6, Rgcc, RGD1306474, RGD1309362, Rgs1, Rgs13, Rgs16, Rgs17, Rgs9bp, Rgsl1, Rhbdl1, Rhbdl2, Rhoa, Rhobtb3, Rhoxf5, Rhpn2, Rims4, Rlbp1, Rln3, Rmdn2, Rmdn3, Rnase13, Rnase6, Rnf113a1, Rnf145, Rnf152, Rnf187, Rnf214, Rnf26, Rnf43, Rnft2, Rnpc3, Rock1, Romo1, Rpa3, Rpl24l1, Rpl26-ps3, Rpl29l1, Rpl39l1, Rpl3l, Rps10l1, Rps12l4, Rps18l1, Rps6ka3, Rps6kb1, Rraga, Rragb, Rsbn1, Rsl1d1, Rsph10b, Rsph14, Rsrp1, RT1-Ba, RT1-Da, RT1-DOa, RT1-T24-3, Rtf1, Rtl8a, Rtl9, S100a10, S100a13, S100a16, S100a4, S100a5, S100a6, S100a7a, S100a8, S100g, Sag, Sall4, Samd5, Sap18, Sap25, Sap30l, Sar1a, Sash3, Satl1, Saxo5, Sbk3, Scn3a, Scoc, Scrt1, Sctr, Scube1, Scx, Sdhaf1, Sds, Sec14l3, Sec14l4, Sec23a, Sec23ip, Sema3g, Sema6d, Sephs2, Septin11, Septin2, Septin7, Septin8, Serbp1, Serinc4, Serpina3n, Serpinb9, Serpinc1, Serpind1, Serpine3, Setx, Sez6l, Sf3b1, Sfr1, Sfrp2, Sft2d3, Sgip1, Sgo2, Sh2d1a, Sh2d4a, Sh3bgrl, Mnmip1, Sh3kbp1, Shank1, Shld1, Shprh, Shroom2, Siglec1, Siglecg, Sim1, Sirpb3, Sirpal1, Skp1, Slc10a1, Slc10a5, Slc14a1, Slc15a3, Slc16a12, Slc18a2, Slc1a3, Slc1a7, Slc22a13l1, Slc22a25, Slc24a2, Slc24a4, Slc24a5, Slc25a2 (PMID 33387578)
- Slc25a24, Slc25a29, Slc25a35, Slc25a5, Slc26a10, Slc26a3, Slc30a8, Slc35d2, Slc35f1, Slc38a10, Slc38a4, Slc39a5, Slc39a8, Slc4a1, Slc5a1, Slc5a12, Slc5a2, Slc5a5, Slc6a14, Slc7a12, Slc7a3, Slc9a2, Slc9b1, Slc9b2, Slco1b2, Slco6c1, Slf1, Slfn5, Slfnl1, Slirp, Slitrk2, Slitrk5, Slitrk6, Slpi-ps1, Smarca1, Smarca4, Smarca5, Smarcad1, Smarcc1, Smc1a, Smc2, Smc3, Smc4, Smc5, Smco1, Smim1, Smim12, Smim15, Smim22, Smim26, Smim5, Smlr1, Smoc1, Sms, Smtnl2, Snapc3, Sned1, Snrnp200, Snrnp35, Snrnp48, Snrnp70, Snrpa, Snrpd1, Snx27, Snx32, Socs2, Son, Sowahb, Sox12, Sox7, Sp100, Spaca3, Spaca5, Spaca6, Spag5, Spata20, Spata31d1, Spata32, Spc25, Spdl1, Spmap2l, Spmip1, Spmip6, Spmip7, Spmip8, Spock1, Spryd4, Spsb1, Spsb4, Sptbn1, Srd5a2, Srek1ip1, Srgn, Srrm1, Srsf1, Srsf10, Srsf11, Srsf2, Srsf3, Srsf5, Srsf6, Srsf7, Ssb, St3gal5, St6galnac1, St6galnac6, Stab1, Stac3, Stard8, Stfa2, Stip1, Stk26, Stkld1, Stmp1, Stoml3, Stra6, Stra8, Styx-ps1, Sulf1, Sult1a1, Sult6b1, Supt16h, Surf1, Surf4, Susd3, Suv39h2, Sv2c, Svbp, Syce1l, Syce2, Syce3, Sycp1, Sycp3, Syncrip, Synj2bp, Synpo2l, Sytl3, Szrd1, Tacc3, Tacr1, Taf13, Taf1d, Taf7l, Taf9, Tagln, Tardbp, Tas1r1, Tas1r3, Tbc1d21, Tbca (PMID 33387578)
- Tbcb, Tbx18, Tbx6, Tc2n, Tceal5, Tceal8, Tcerg1, Tcf15, Tcf21, Tcp1, Tcta, Drc5, Tdrd1, Tdrp, Tead4, Tectb, Tekt1, Tenm2, Tent5a, Terb2, Tex11, Tex19.2, Tex30, Tfap2b, Tfrc, Tgap1, Tgif2, Tgm2, Tgm4, Tgoln2, Thbs1, Them5, Thoc1, Thoc2, Thoc7, Thrap3, Thtpa, Tial1, Ticam2, Ticrr, Timd2, Timeless, Timm8b, Timp3, Tjp1, Tjp2, Tk1, Tldc2, Tle2, Tm4sf1, Tm4sf5, Tm6sf1, Tm6sf2, Tmcc3, Tmem100, Tmem106a, Tmem121b, Tmem130, Tmem165, Tmem174, Tmem186, Tmem190, Tmem191c, Tmem202, Tmem203, Tmem223, Tmem229a, Tmem242, Catsperh, Tmem45b, Tmem50b, Tmem69, Tmem74, Tmem81, Tmem86b, Tmigd1, Tmod4, Tmpo, Tmprss2, Tmprss6, Tmsb15b2, Tmsb4x, Tnfaip8l1, Tnfrsf17, Tnfrsf1b, Tnfrsf25, Tnfsf4, Cnot12, Tnni3, Tnnt2, Tnnt3, Tnr, Tomm22, Tomm7, Tox2, Tox3, Tp53bp2, Tp63, Tph2, Tpi1, Tpm1, Tpm3, Tpm4, Tpp2, Tppp2, Tpr, Tpte2, Tpx2, Tra2a, Tra2b, Trak2, Tram2, Trappc2, Trappc3l, Triap1, Trim17, Trim24, Trim31, Trim33, Trim43a, Trim59, Trpm5, Tsc22d4, Tsga13, Tsnaxip1, Tspan1, Tspan18, Tspan32, Tspear, Tspyl1, Tspyl4, Tstd1, Ttc14, Ttc39d, Ttk, Ttl, Ttyh1, Tubb4a, Tubb4b, Tut7, Tvp23a, Twf1, Txlng, Tyr, U2surp, Ubap2l, Ubash3a, Ubd, Ube2c, Ube2d2 (PMID 33387578)
- Ube2l3, Ubl5, Ubr1, Ubtf, Ucp1, Ufsp1, Ugcg, Ugdh, Ugt2b, Ugt2b34, Ugt2b15, UGT2B17, Ugt2b37, Unc45b, Unc93a, Ung, Uqcc1-ps1, Uqcc3, Uqcrfs1, Urb2, Usp12, Usp40, Usp43, Usp49, Usp50, Usp51, Usp7, Usp9x, Utp14a, Utp20, Utp3, Uxt, Vamp1, Vamp2, Vangl2, Vav2, Vcl, Vegfd, Vit, Vma21, Vom2r18, Vom2r26, Vom2r35, Vom2r36, Vom2r60, Vom2r67, Vom2r9, Vom2r-ps125, Vpreb1b, Vpreb3, Vps26b, Vps45, Vsig2, Vstm2l, Vstm5, Vsx2, Vwa1, Vwa3a, Vwa5b2, Vwc2, Wdfy4, Wdr1, Wdr35, Wdr44, Wdr49, Wdr6, Wdr88, Wdr97, Wfdc13, Wfdc21, Wnk4, Wnt2b, Wnt7a, Xkr4, Xrn2, Ybey, Ylpm1, Yme1l1, Ypel1, Ywhab, Ywhae, Ywhaz, Zbp1, Zbtb2, Zc2hc1b, Zcwpw1, Zdhhc22, Zfp111, Zfp136, Zfp182, Zfp207, Zfp266, Zfp300, Zfp322a, Zfp326, Zfp366, Zfp386, Zfp407, Zfp422, Zfp445, Zfp462, Zfp474, Zfp503, Zfp51, Zfp541, Zfp605, Zfp61, Zfp637, Zfp638, Zfp655, Zfp667, Zfp715, Zfp830, Zfp853, Zfp94, Zfp958, Zglp1, Zic3, Zic4, Zim1, Zmat2, Zmat4, Zmym5, Zmynd10, ZNF442, ZNF474, Zranb2, Zrsr2, Zyg11b (PMID 33387578)
- Acads, Ahcy, Ap2s1, Apoa4, Bckdha, Calr, Cd63, Cebpb, Comt, Cox5a, Crip2, Cyp2a1, Eef2, F9, Fdft1, Fdps, Fis1, Fkbp1a, Fxyd1, G0s2, Ghr, Glul, Gne, Hspa8, Ivd, Mapk14, Mfge8, Mfn2, Mt1a, Mug1, Nenf, Nucb1, Oat, Pck1, Pemt, Cfp, Pmpca, Prkaca, Psmb9, Rab13, Rabep2, Rela, Safb, Sdc4, Serpina1, Serpina3m, Slc22a7, Sod1, Srd5a1, Stat5b, Tecr, Tle5, Tmed10, Zfp394, Zhx2 (PMID 19448997)
- Agt, C4a, Ccnd1, Cd74, Cdh17, Crem, Ecm1, Gpnmb, Gtpbp4, Htra1, Nr3c1, Ptgds, Ptprn, Rcan1, Resp18, Slpi, Tff3, Vwf (PMID 17905399)
- Ccl5, Cd37, Gp1bb, Herc1, Il7r, Ncam1, Nectin3, Nfatc3, Pf4, Trip12, Wwp1 (PMID 20955722)
- Atp2a2, Ctnnb1, Eif5a, Il10, Rab10, Rangap1, Rps3a, Vim (PMID 14565619)
- Dnmt3a, Gata1, Ihh, Jun, Tet2, Uhrf2 (PMID 27618143)
- Ryr2 (PMID 18411232)

Trichloroethylene results in increased methylation of gene:
- A2m, Abca13, Abca17, Abcb10, Abcb9, Abcc3, Abcc4, Abcc5, Acat2, Acbd5, Acbd7, Acp3, Acp4, Acp6, Actl7a, Actl7b, Actr10, Actr5, Adam23, Adgrf5, Adm2, Adnp, Adora2b, Eogt, Agpat1, Ak1, Akr1b15, Akr1c1, Aldh3a1, Alg10, Alg14, Alg6, Alox15, Amigo2, Andpro, Angptl1, Ank3, Ankrd48, Ankrd40, Anp32e, Anxa5, Ap1b1, Ap2a1, Apaf1, Apc, Apobec4, Appl2, Aptx, Arf5, Arfgap2, Arhgap1, Arhgef7, Arid5b, Arl1, Arl9, Asb11, Asb16, Asb18, Asb8, Asf1a, Asf1b, Ash2l, Asip, Asmtl, Asns, Asphd2, Aste1, Atf1, Atf6, Atf6b, Atg3, Atp1a4, Atp1b2, Atp2b3, Atp5pd, Atp6v1e1, Atp6v1g2, Atp8b2, Aven, B4galt1, Bace1, Bag1, Ddx39b, Baz2b, Bbs7, Bcl6, Bcl6b, Bcs1l, Bicra, Bin2, Blcap, Blzf1, Bmf, Bmpr1a, Bnc2, Bod1, Bok, Boll, Btc, C6, Cab39, Cacnb2, Cacng2, Cacng8, Calm2, Caln1, Capns1, Caps2, Capsl, Ca11, Card9, Casc3, Cbln4, Cbr3, Cbx7, Ccdc17, Ccdc81, Ccin, Ccl12, Ccl9, Cd28, Cd302, Cd4, Cdc123, Cdc40, Cdc42se2, Cdc73, Cdh17, Cdh22, Cdk2, Cdon, Cds2, Celf2, Cenpa, Cep55, Cfi, Chchd1, Chd1l, Chd2, Chid1, Chmp1b, Cited4, Ckmt2, Clasp2, Clca2, Clca4l, Clcf1, Cmc1, Cmklr1, Cmtm2a (PMID 27618143)
- Cnot6, Cnpy3, Coch, Col4a3, Col4a4, Col5a1, Colq, Commd10, Cox15, Cox7c, Cox8c, Cpa6, Cpap, Cpd, Luc7l3, Ctdp1, Ctsl, Cubn, Cuta, Cutc, Cyp1b1, Cyp7a1, Cytip, Dapl1, Dclk1, Dctn6, Ddt, Ddx46, Dear, Dedd, Defb21, Defb44, Dennd5a, Dhx38, Dipk1b, Dlc1, Dlgap5, Dll1, Dmbx1, Dmp1, Dmrtc1c1, Dnaja1, Dnmt3a, Dnttip1, Dock3, Dolpp1, Dpf1, Drd3, Dsg4, Dst, Dusp1, Dusp10, Dxo, Dync2li1, Dynll1, Eaf1, Ednra, Eef1a1, Egf, Egfr, Egln3, EH, Ehf, Ehhadh, Eif3c, Eif3a, Eif4ebp1, Elavl4, Elk1, Elmod2, Emc9, Emilin1, Enpep, Ep400, Epb41l4a, Epn2, Ercc3, Ereg, Ermp1, Ervfrd-1, Esrrg, Etfb, Ethe1, Evl, Exosc4, Ezh1, F2rl2, Fam111a, Fam20a, Fam76b, Faslg, Fbn2, Fbxo11, Fbxo46, Fbxw17, Fcgr2a, Fcna, Fdps, Fdxr, Fer, Fez2, Fgd6, Fgf22, Fgfr2, Fgl1, Fip1l1, Fkbp5, Fkrp, Flnb, Flrt1, Fmo9, Fmod, Fn3k, Folr1, Foxp3, Fpgt, Frzb, Ftsj3, Fzd6, Galnt3, Gapt, Gar1, Gata1, Gatm, Gba2, Gcnt3, Gdnf, Gfra3, Gigyf1, Gimap1, Gimap4, Gja1, Glipr1, Glrx2, Gltpd2, Gnb2, Gng7, Gpaa1, Gpd2, Gphb5, Gpr22, Gpr45, Gpr65, Gpt2, Gsdma, Gstcd, Gsto2, Qtman, Gtf2b, Gtf3c6 (PMID 27618143)
